Tubb4b (MGI:MGI:1915472)
Organism: Mus musculus
Type: Gene Ontology causal activity model

Annotated activities:
- Tubb4b has double-stranded RNA binding [PMID 21266579]